Pathway figure: Angiotensin-(1-7) and the Regulation of Anti-Fibrotic Signaling Pathways.
Paper: Angiotensin-(1-7) and the Regulation of Anti-Fibrotic Signaling Pathways. Mark C. Chappell, et al. J Cell Signal. 2017 Mar;2(1):134. PMC5501273, F1

Caption: Potential scheme depicting the influence of Angiotensin-(1-7) on the AGE-TGF-β signaling pathway: Advanced glycation end products (AGE) binds to the receptor for AGE (RAGE) and induces TGF-β potentially by the generation of reactive oxygen species (ROS) through activation of the NADPH oxidase complex [NOX, p22phox (p22), p47phox (p47), Rac-1]. TGF-β stimulates the non-canonical pathway MAP kinase pathway to promote phosphorylated ERK1/2 to traffic to the nucleus and increase expression of EMT/fibrosis genes including α-smooth muscle actin (αSMA), fibronectin, collagen and TGF-β. The TGF-β pathway may reduce intrinsic Angiotensin-(1-7) [Ang-(1-7)] tone by downregulation of ACE2 and the AT7/Mas receptor (Mas), as well as increased degradation of the peptide to Ang-(1-4) through a soluble endopeptidase (Endopep). Ang-(1-7) attenuates EMT and fibrosis by inhibiting ERK1/2 phosphorylation potentially through the activation of intracellular phosphatases.
